3-ketoacyl-CoA thiolase, peroxisomal (gene ACAA1, UniProt P09110, HMDBP00045, locus 3p22.2); also called Acetyl-CoA acyltransferase, Beta-ketothiolase, Peroxisomal 3-oxoacyl-CoA thiolase

Organism: Homo sapiens
Type: enzyme
EC: 2.3.1.16, 2.3.1.155, 2.3.1.9
Location: Peroxisome
General function: Involved in transferase activity, transferring acyl groups other than amino-acyl groups
Domains: Thiolase_C (PF02803), Thiolase_N (PF00108)

Reactions:
Acyl-CoA+Acetyl-CoA = Coenzyme A+3-oxoacyl-CoA (experimental data)
reaction R00829 (experimental data)
reaction R00927 (experimental data)
reaction R01177 (experimental data)
reaction R03778 (experimental data)
reaction R03858 (experimental data)
reaction R03991 (experimental data)
reaction R04546 (experimental data)
reaction R04742 (experimental data)
reaction R04747 (experimental data)
reaction R07891 (experimental data)
reaction R07895 (experimental data)
reaction R07899 (experimental data)
reaction R07937 (experimental data)
Docosa-4,7,10,13,16-pentaenoyl CoA+Acetyl-CoA = Coenzyme A+(6Z,9Z,12Z,15Z,18Z)-3-Oxotetracosapenta-6,9,12,15,18-enoyl-CoA (experimental data; R07953)

Associated metabolites:
Acetyl-CoA; Palmityl-CoA; Heptadecanoyl CoA; Stearoyl-CoA; Eicosanoyl-CoA; Propionyl-CoA; Butyryl-CoA; Pentanoyl-CoA; Heptanoyl-CoA; Octanoyl-CoA; Nonanoyl-CoA; Decanoyl-CoA (n-C10:0CoA); Undecanoyl-CoA; Lauroyl-CoA; Tetracosanoyl-CoA; Crotonoyl-CoA; Glutaconyl-CoA; trans-2-Hexenoyl-CoA; (2E)-Octenoyl-CoA; (2E)-Decenoyl-CoA; (2E)-Tetradecenoyl-CoA; 3Z-dodecenoyl-CoA; (2E)-Dodecenoyl-CoA; Isobutyryl-CoA; 2-Methylhexanoyl-CoA; Isovaleryl-CoA; Pristanoyl-CoA; 3-Oxohexadecanoyl-CoA; 3-Oxooctanoyl-CoA; Acetoacetyl-CoA; 2-Methylbutyryl-CoA; Acrylyl-CoA; (2E)-Hexadecenoyl-CoA; trans-Octadec-2-enoyl-CoA; Hexanoyl-CoA; Tridecanoyl-CoA; Succinyl-CoA; 2-Methylacetoacetyl-CoA; Choloyl-CoA; Coenzyme A; 3-Methylcrotonyl-CoA; Tetradecanoyl-CoA; 3a,7a-Dihydroxy-5b-cholestanoyl-CoA; Benzoyl-CoA; 3-Oxotetradecanoyl-CoA; 3-Oxododecanoyl-CoA; 3-Oxodecanoyl-CoA; 3-Oxohexanoyl-CoA; Chenodeoxycholoyl-CoA; Docosa-4,7,10,13,16-pentaenoyl CoA; 3a,7a,12a-Trihydroxy-5b-24-oxocholestanoyl-CoA; 3a,7a-Dihydroxy-5b-24-oxocholestanoyl-CoA; Chenodeoxyglycocholoyl-CoA; 3-Oxoadipyl-CoA; OPC6-CoA; 3-Oxo-OPC8-CoA; OPC4-CoA; 3-Oxo-OPC6-CoA; (+)-7-Isojasmonic acid CoA; 3-Oxo-OPC4-CoA; Cervonyl coenzyme A; (6Z,9Z,12Z,15Z,18Z,21Z)-3-Oxotetracosahexa-6,9,12,15,18,21-enoyl-CoA; (6Z,9Z,12Z,15Z,18Z)-3-Oxotetracosapenta-6,9,12,15,18-enoyl-CoA

Pathways:
alpha-Linolenic acid metabolism (map00592); Biosynthesis of unsaturated fatty acids (map01040); fatty acid metabolism; Peroxisome (map04146); PPAR signaling pathway (map03320); Valine, leucine and isoleucine degradation (map00280)

Gene Ontology:
Biological process: very long-chain fatty acid metabolic process; alpha-linolenic acid metabolic process; fatty acid beta-oxidation using acyl-CoA oxidase; bile acid metabolic process
Cellular component: peroxisomal matrix
Function: catalytic activity; transferase activity; transferase activity, transferring acyl groups; transferase activity, transferring acyl groups other than amino-acyl groups
Molecular function: palmitoyl-CoA oxidase activity; acetyl-CoA C-acyltransferase activity
Process: metabolic process

References:
PMID 15489334, PMID 19690332, PMID 3194209, PMID 2726492, PMID 1679347